EC 1.2.4.4: 3-methyl-2-oxobutanoate dehydrogenase (2-methylpropanoyl-transferring)

Reaction catalysed:
- N(6)-[(R)-lipoyl]-L-lysyl-[protein] + 3-methyl-2-oxobutanoate + H(+) = N(6)-[(R)-S(8)-2-methylpropanoyldihydrolipoyl]-L-lysyl-[protein] + CO2
Other names: 2-oxoisocaproate dehydrogenase; 2-oxoisovalerate (lipoate) dehydrogenase; 3-methyl-2-oxobutanoate dehydrogenase (lipoamide); alpha-keto-alpha-methylvalerate dehydrogenase; alpha-ketoisocaproate dehydrogenase; alpha-ketoisocaproic-alpha-keto-alpha-methylvaleric dehydrogenase; alpha-ketoisocaproic dehydrogenase; alpha-ketoisovalerate dehydrogenase; alpha-oxoisocaproate dehydrogenase; BCKDH; BCOAD; branched-chain (-2-oxoacid) dehydrogenase (BCD); branched-chain 2-keto acid dehydrogenase; branched-chain 2-oxo acid dehydrogenase; branched-chain alpha-keto acid dehydrogenase; branched-chain alpha-oxo acid dehydrogenase; branched chain keto acid dehydrogenase; branched-chain ketoacid dehydrogenase; branched-chain keto acid dehydrogenase; dehydrogenase, 2-oxoisovalerate (lipoate)
Comments:
- It acts not only on 3-methyl-2-oxobutanaoate, but also on 4-methyl-2-oxopentanoate and (S)-3-methyl-2-oxopentanoate, so that it acts on the 2-oxo acids that derive from the action of transaminases on valine, leucine and isoleucine.
- It is a component of the multienzyme 3-methyl-2-oxobutanoate dehydrogenase complex in which multiple copies of it are bound to a core of molecules of EC 2.3.1.168, which also binds multiple copies of EC 1.8.1.4.
- It does not act on free lipoamide or lipoyllysine, but only on the lipoyllysine residue in EC 2.3.1.168.
- Formerly EC 1.2.4.3.
Class: Oxidoreductases (EC 1.-.-.-) > Acting on the aldehyde or oxo group of donors (EC 1.2.-.-) > With a disulfide as acceptor (EC 1.2.4.-)
Rhea reactions: N(6)-[(R)-lipoyl]-L-lysyl-[protein] + 3-methyl-2-oxobutanoate + H(+) = N(6)-[(R)-S(8)-2-methylpropanoyldihydrolipoyl]-L-lysyl-[protein] + CO2 (RHEA:13457); N(6)-[(R)-lipoyl]-L-lysyl-[protein] + 4-methyl-2-oxopentanoate + H(+) = N(6)-[(R)-S(8)-3-methylbutanoyldihydrolipoyl]-L-lysyl-[protein] + CO2 (RHEA:84639); N(6)-[(R)-lipoyl]-L-lysyl-[protein] + (S)-3-methyl-2-oxopentanoate + H(+) = N(6)-{(R)-S(8)-[(2S)-2-methylbutanoyl]dihydrolipoyl}-L-lysyl-[protein] + CO2 (RHEA:84643)
Cofactors recorded on its proteins: thiamine diphosphate (32), Mg(2+) (13)
Pathways recorded on its proteins:
- Lipid metabolism; fatty acid biosynthesis (1)

Swiss-Prot proteins (32 in 17 organisms):
- Arabidopsis thaliana (Mouse-ear cress): At1g21400 (Q9LPL5), At5g09300 (Q84JL2), BCDH BETA1 (Q9SAV3), DIN4 (Q9LDY2)
- Bacillus subtilis (strain 168): bfmBAA (P37940), bfmBAB (P37941)
- Bos taurus (Bovine): BCKDHA (P11178), BCKDHB (P21839)
- Caenorhabditis elegans: bckd-1A (O45924)
- Dictyostelium discoideum (Social amoeba): bkdA (Q54M22), bkdB (Q55FN7)
- Homo sapiens (Human): BCKDHA (P12694), BCKDHB (P21953)
- Macaca fascicularis (Crab-eating macaque) (Cynomolgus monkey): BCKDHA (Q8HXY4)
- Mus musculus (Mouse): Bckdha (P50136), Bckdhb (Q6P3A8)
- Mycobacterium tuberculosis (strain ATCC 25618 / H37Rv): bkdA (P9WIS3), bkdB (P9WIS1)
- Mycobacterium tuberculosis (strain CDC 1551 / Oshkosh): bkdA (P9WIS2), bkdB (P9WIS0)
- Pan troglodytes (Chimpanzee): BCKDHA (A5A6H9)
- Pseudomonas aeruginosa (strain ATCC 15692 / DSM 22644 / CIP 104116 / JCM 14847 / LMG 12228 / 1C / PRS 101 / PAO1): bkdA1 (Q9I1M2), bkdA2 (Q9I1M1)
- Pseudomonas putida (Arthrobacter siderocapsulatus): bkdA1 (P09060), bkdA2 (P09061)
- Rattus norvegicus (Rat): Bckdha (P11960), Bckdhb (P35738)
- Thermochaetoides thermophila (strain DSM 1495 / CBS 144.50 / DAOM 24625 / IMI 039719) (Chaetomium thermophilum): CTHT_0041430 (P9WF02)
- Thermus thermophilus (strain ATCC 27634 / DSM 579 / HB8): TTHA0229 (Q5SLR4), TTHA0230 (Q5SLR3)
- Thermus thermophilus (strain ATCC BAA-163 / DSM 7039 / HB27): TT_C1757 (Q72GU1), TT_C1756 (Q72GU2)
